MNXR193092: reaction in the MetaNetX namespace

Reaction: tomatid-5-en-3-one (MNXM1132322) = tomatid-4-en-3-one (MNXM819448)
Mass and charge balanced.
Compounds:
- tomatid-5-en-3-one (MNXM1132322; metacycM:CPD-23300), C27H41NO2, charge 0, SMILES C[C@H]1CC[C@]2(NC1)O[C@H]1C[C@H]3[C@@H]4CC=C5CC(=O)CC[C@]5(C)[C@H]4CC[C@]3(C)[C@H]1[C@@H]2C
- tomatid-4-en-3-one (MNXM819448; metacycM:CPD-22266), C27H41NO2, charge 0, SMILES C[C@H]1CC[C@]2(NC1)O[C@H]1C[C@H]3[C@@H]4CCC5=CC(=O)CC[C@]5(C)[C@H]4CC[C@]3(C)[C@H]1[C@@H]2C

The same reaction in each source database:
- MetaCyc RXN-21390: tomatid-5-en-3-one => tomatid-4-en-3-one
